Reaction: NAD+ + cis-1,2-Dihydroxy-1,2-dihydro-8-methylnaphthalene <-> NADH + H+ + 1,2-Dihydroxy-8-methylnaphthalene (SABIO-RK)